# ClgR regulon

Organism: Corynebacterium glutamicum ATCC 13032
Source: CollecTF

Activated targets (7):
Operon NCgl2328 to NCgl2327
  - CGL_RS11955 (NCgl2328), ATP-dependent Clp protease proteolytic subunit: site AAAACGCTGATAGCGAAC at NC_003450.3:2556663-2556680, Comparative genomics search, DNA affinity purification, DNA-array expression analysis, DNAse footprinting, Multiple sequence alignment (MSA), Primer Extension assay, PMID 15978086
  - CGL_RS11950 (NCgl2327), ATP-dependent Clp protease proteolytic subunit
- CGL_RS03900 (NCgl0748), zinc-dependent metalloprotease: site TGTTCGCTTACAGCGTTG at NC_003450.3:824151-824168, Comparative genomics search, DNA affinity purification, DNA-array expression analysis, DNAse footprinting, Multiple sequence alignment (MSA), Primer Extension assay, Site directed mutagenesis, PMID 15978086
- hflX (NCgl1865), GTPase HflX: site TGATCGCTCACGGCGTTG at NC_003450.3:2050225-2050242, Comparative genomics search, DNA affinity purification, DNA-array expression analysis, DNAse footprinting, Multiple sequence alignment (MSA), Primer Extension assay, Site directed mutagenesis, PMID 15978086
- CGL_RS12955 (NCgl2507), S9 family peptidase: site ATGTCGCCAATGGCGAAC at NC_003450.3:2761693-2761710, Comparative genomics search, DNA affinity purification, DNA-array expression analysis, DNAse footprinting, Multiple sequence alignment (MSA), Primer Extension assay, PMID 15978086
Operon NCgl0240 to NCgl0241
  - CGL_RS01295 (NCgl0240), YbaB/EbfC family nucleoid-associated protein: site TGTAAGCCGAGAGCGAAC at NC_003450.3:260887-260904, Comparative genomics search, DNA affinity purification, DNA-array expression analysis, DNAse footprinting, Multiple sequence alignment (MSA), Primer Extension assay, PMID 15978086
  - CGL_RS01300 (NCgl0241), recombination mediator RecR

Regulator gene: Q8NP59, helix-turn-helix domain-containing protein
